Compound: 1,8-Diazacyclotetradecane-2,9-dione
KEGG compound C04277

Properties:
- Formula: C12H22N2O2
- Exact mass: 226.1681
- Mol weight: 226.32

Reactions:
- 1,8-Diazacyclotetradecane-2,9-dione + H2O <=> N-(6-Aminohexanoyl)-6-aminohexanoate (R03448, EC 3.5.2.12)

Pathways:
- Caprolactam degradation (map00930)
- Microbial metabolism in diverse environments (map01120)

Cross-references:
- PubChem: 6940
- ChEBI: 16968
- NIKKAJI: J450.663D
